Organism: not recorded

## Reactions catalysed
2 Acetyl-CoA <=> Coenzyme A + Acetoacetyl-CoA
2 Acetyl-CoA => Coenzyme A + Acetoacetyl-CoA

Enzyme or complex: Acetoacetyl-CoA thiolase (Acat2 protein, acat2, UniProt Q7ZU18)